A biochemical reaction

Equation
(3R)-3-Hydroxydecanoyl-[acyl-carrier protein] + NADP+ <=> 3-Oxodecanoyl-[acp] + NADPH

Compounds
- NADPH (C00005, C21H30N7O17P3)
- NADP+ (C00006, C21H29N7O17P3)
- (3R)-3-Hydroxydecanoyl-[acyl-carrier protein] (C04619, C10H19O2SR)
- 3-Oxodecanoyl-[acp] (C05753, C10H17O2SR)

Substrate-product pairs
- NADPH / NADP+ (RC00001)
- (3R)-3-Hydroxydecanoyl-[acyl-carrier protein] / 3-Oxodecanoyl-[acp] (RC00029)

Pathways
- Fatty acid biosynthesis (map00061)
- Metabolic pathways (map01100)
- Fatty acid metabolism (map01212)

Modules
- Fatty acid biosynthesis, elongation (M00083)

This reaction is (3R)-3-hydroxydecanoyl-[acyl-carrier-protein]:NADP+ oxidoreductase.
KEGG reaction R04534

Enzymes
- 3-oxoacyl-[acyl-carrier-protein] reductase (EC 1.1.1.100)
- fatty-acid synthase system (EC 2.3.1.85)
- fatty-acyl-CoA synthase system (EC 2.3.1.86)
- (EC 1.1.1.-)
- (EC 2.3.1.-)

Orthologs
- 3-oxoacyl-[acyl-carrier protein] reductase (fabG, OAR1, K00059): budding yeast OAR1; Arabidopsis AT1G24360, AT3G03980, AT3G04000, AT4G13180, AT5G18210; E. coli fabG
- fatty acid synthase, animal type (FASN, K00665): human FASN
- fatty acid synthase subunit alpha, fungi type (FAS2, K00667): budding yeast FAS2
- fatty acid synthase, bacteria type (fas, K11533)
- carbonyl reductase 4 / 3-oxoacyl-[acyl-carrier protein] reductase beta subunit (CBR4, K11539): human CBR4

References
- Venkatesan R et al. Insights into mitochondrial fatty acid synthesis from the structure of heterotetrameric 3-ketoacyl-ACP reductase/3R-hydroxyacyl-CoA dehydrogenase. Nat Commun 5:4805 (2014) PMID:25203508
- Hiltunen JK et al. 17B-hydroxysteroid dehydrogenases as acyl thioester metabolizing enzymes. Mol Cell Endocrinol 489:107-118 (2019) PMID:30508570
